MNXR199031: reaction in the MetaNetX namespace

Reaction: acetyl-CoA (MNXM1104266) + Deacetylcucurbitacin C (MNXM1556132) = Cucurbitacin C (MNXM1369681) + CoA (MNXM727276)
Mass and charge balanced.
EC numbers: 2.3.1; 2.3.1.-

The same reaction in each source database:
- KEGG R12845: Deacetylcucurbitacin C + Acetyl-CoA <=> Cucurbitacin C + CoA
- MetaCyc RXN-23684: acetyl-CoA + deacetyl-cucurbitacin C => cucurbitacin C + coenzyme A
